iprodione
Chrysemys picta, Comparative Toxicogenomics Database, MeSH C033148

Interactions in context:
- iprodione inhibits the reaction [[6-fluorotestosterone co-treated with Norgestrel] binds to and results in increased activity of AR protein] (PMID 33049310)
- iprodione binds to and results in increased activity of ESR1 protein (PMID 33049310)
- iprodione binds to and results in increased activity of THRA protein (PMID 33049310)
